Ryr3 (MGI:MGI:99684)
Organism: Mus musculus
Type: Gene Ontology causal activity model

Annotated activities:
- Ryr3 acts causally upstream of or within intracellular calcium ion homeostasis (occurs in extensor digitorum communis) [mutant phenotype: PMID 9384575]
- Ryr3 acts causally upstream of or within intracellular calcium ion homeostasis (occurs in diaphragm) [mutant phenotype: PMID 9384575]
- Ryr3 acts causally upstream of or within intracellular calcium ion homeostasis (occurs in soleus) [mutant phenotype: PMID 9384575]
- Ryr3 acts causally upstream of or within striated muscle contraction (occurs in extensor digitorum communis) [mutant phenotype: PMID 9384575]
- Ryr3 acts causally upstream of or within striated muscle contraction (occurs in soleus) [mutant phenotype: PMID 9384575]
- Ryr3 acts causally upstream of or within striated muscle contraction (occurs in diaphragm) [mutant phenotype: PMID 9384575]
Other statements:
- Ryr3 (located in sarcoplasmic reticulum membrane) [direct assay: PMID 14592808]
- Ryr3 (part of junctional membrane complex (located in cell of skeletal muscle (part of diaphragm))) [direct assay: PMID 10444070]
- Ryr3 (part of junctional membrane complex (located in cell of skeletal muscle (part of lower leg muscle))) [direct assay: PMID 10444070]
- Ryr3 (part of junctional membrane complex (located in cell of skeletal muscle (part of upper leg muscle))) [direct assay: PMID 10444070]